Proposed Reaction Pathway of Oxidation of Toluene Using 1
Catalytic
and Antitubercular Activities of Multifunctional
Copper(II)–Schiff Base Complexes: Insights into Structure,
Theoretical Calculations, and Physicochemical Behavior. Anna Jurowska, et al. Inorg Chem. 2026 May 20;65(21). PMC13308876, F3
